MNXR199311: alpha-mannosidase

Reaction: D-mannose (MNXM1364107) + H(+) (MNXM1) + 4-nitrophenol (MNXM526) = 4-nitrophenyl-alpha-D-mannopyranoside (MNXM818608) + H2O (WATER)
Mass and charge balanced.
Compounds:
- D-mannose (MNXM1364107; chebi:4208), C6H12O6, charge 0, SMILES OC[C@H]1OC(O)[C@@H](O)[C@@H](O)[C@@H]1O
- H(+) (MNXM1; mnx:PROTON), H, charge 1, SMILES [H+]
- 4-nitrophenol (MNXM526; chebi:57917), C6H4NO3, charge -1, SMILES O=[N+]([O-])C1=CC=C([O-])C=C1
- 4-nitrophenyl-alpha-D-mannopyranoside (MNXM818608; metacycM:CPD-20284), C12H15NO8, charge 0, SMILES O=[N+]([O-])C1=CC=C(O[C@H]2O[C@H](CO)[C@@H](O)[C@H](O)[C@@H]2O)C=C1
- H2O (WATER; mnx:WATER), H2O, charge 0, SMILES [H]O[H]
EC numbers: 3.2.1.24 (alpha-mannosidase)

The same reaction in each source database:
- MetaCyc RXN-22445: 4-nitrophenyl-alpha-D-mannopyranoside + H2O => 4-nitrophenol + D-mannopyranose + H+
